Caffeine synthesis
Organism: Theobroma cacao. WikiPathways WP5588.
Classified as: classic metabolic pathway

Caffeine synthesis pathway in Theobroma cacao starting with xanthine.

Interactions:
- Xanthine => 3-methylxanthine (catalysed by TcCS1)
- 3-methylxanthine => Theobromine (catalysed by TcCS2)
- Theobromine => Caffeine

Metabolites: Xanthine, 3-methylxanthine, Caffeine, Theobromine

Literature for components:
- Xanthine: PMID 33662138, 27638206
- 3-methylxanthine: PMID 33662138, 27638206
- Caffeine: PMID 33662138, 27638206
- Theobromine: PMID 33662138, 27638206
- TcCS1: PMID 33662138, 27638206
- TcCS2: PMID 33662138, 27638206
References:
- O'Donnell AJ et al. (2021) Convergent Biochemical Pathways for Xanthine Alkaloid Production in Plants Evolved from Ancestral Enzymes with Different Catalytic Properties. Mol Biol Evol. PMID 33662138
- Huang R et al. (2016) Convergent evolution of caffeine in plants by co-option of exapted ancestral enzymes. Proc Natl Acad Sci U S A. PMID 27638206